Pathway: LPS lipid A biosynthesis
Organism: Trichormus variabilis (strain ATCC 29413 / PCC 7937) (Anabaena variabilis)

Class: Bacterial outer membrane biogenesis

Member: Bifunctional protein GlmU, gene glmU (Ava_1776), UniProt Q3MC88, EC 2.7.7.23, 2.3.1.157
  alpha-D-glucosamine 1-phosphate + acetyl-CoA = N-acetyl-alpha-D-glucosamine 1-phosphate + CoA + H(+) [RHEA:13725]
  N-acetyl-alpha-D-glucosamine 1-phosphate + UTP + H(+) = UDP-N-acetyl-alpha-D-glucosamine + diphosphate [RHEA:13509]
  Cofactors: Mg(2+)
  Location: Cytoplasm
  Function: Catalyzes the last two sequential reactions in the de novo biosynthetic pathway for UDP-N-acetylglucosamine (UDP-GlcNAc). The C-terminal domain catalyzes the transfer of acetyl group from acetyl coenzyme A to glucosamine-1-phosphate (GlcN-1-P) to produce N-acetylglucosamine-1-phosphate (GlcNAc-1-P), which is converted into UDP-GlcNAc by the transfer of uridine 5-monophosphate (from uridine 5-triphosphate), a reaction catalyzed by the N-terminal domain.
  Evidence for the pathway: by sequence model
Member: UDP-3-O-acylglucosamine N-acyltransferase, gene lpxD (Ava_0837), UniProt Q3MEX5, EC 2.3.1.191
  a UDP-3-O-[(3R)-3-hydroxyacyl]-alpha-D-glucosamine + a (3R)-hydroxyacyl-[ACP] = a UDP-2-N,3-O-bis[(3R)-3-hydroxyacyl]-alpha-D-glucosamine + holo-[ACP] + H(+) [RHEA:53836]
  Evidence for the pathway: by sequence model
